Caption: The agonist (e.g., dopamine) binds dopamine receptors. D1 and D5 receptors couple the PLC signaling pathway with a stimulatory effect (+) that triggers intracellular calcium release (↑ Ca2+), and couple AC with a stimulatory effect (+) that induces cAMP increase (↑ cAMP), while D2, D3, and D4 couple the AC signaling pathway with an inhibitory effect (-) that induces cAMP decrease (↓ cAMP). D1 receptors contribute to blood vessel stabilization in xenograph mice. D2 stimulate ovarian cancer cells proliferation, apoptosis, ROS production, DNA damage and autophagy and diminish stress-induced effects, has an anti-angiogenic effect, and stimulates tumor growth in xenograph mice.
Paper: G Protein-Coupled Receptors (GPCRs)-Mediated Calcium Signaling in Ovarian Cancer: Focus on GPCRs activated by Neurotransmitters and Inflammation-Associated Molecules. Dragoș-Valentin Predescu, et al. Int J Mol Sci. 2019 Nov;20(22):5568. PMC6888001, Figure 5
Pathway figure: Agonist (e.g., dopamine) binds dopamine receptors
